Left side:
- (13S)-hydroperoxy-(9Z,11E)-octadecadienoate [13(S)-HPODE(1−)]: CHEBI:57466; formula C18H31O4, charge -1; SMILES CCCCC[C@@H](/C=C/C=C\CCCCCCCC(=O)[O-])OO
Right side:
- 13-oxo-(9Z,11E)-octadecadienoate [13-oxo-9Z,11E-ODE(1−)]: CHEBI:90781; formula C18H29O3, charge -1; SMILES CCCCCC(=O)/C=C/C=C\CCCCCCCC(=O)[O-]
- H2O [water]: CHEBI:15377; formula H2O, charge 0; SMILES O
Reaction SMILES (left to right): CCCCC[C@@H](/C=C/C=C\CCCCCCCC(=O)[O-])OO>>CCCCCC(=O)/C=C/C=C\CCCCCCCC(=O)[O-].[H]O[H]
Status: approved, chemically balanced.

Enzymes curated in Swiss-Prot (33 proteins, 15 organisms):
- Homo sapiens (Human): CYP1A1, Cytochrome P450 1A1 (P04798; physiological direction left-to-right; experimental; PMID:21068195); CYP1A2, Cytochrome P450 1A2 (P05177; physiological direction left-to-right; experimental; PMID:21068195); CYP1B1, Cytochrome P450 1B1 (Q16678; physiological direction left-to-right; experimental; PMID:21068195); CYP2S1, Cytochrome P450 2S1 (Q96SQ9; physiological direction left-to-right; experimental; PMID:21068195); ALOXE3, Hydroperoxide isomerase ALOXE3 (Q9BYJ1; physiological direction left-to-right; experimental; PMID:20923767)
- Balaenoptera acutorostrata (Common minke whale) (Balaena rostrata): CYP1A2, Cytochrome P450 1A2 (Q3LFT9; physiological direction left-to-right; by similarity); CYP1A1, Cytochrome P450 1A1 (Q3LFU0; physiological direction left-to-right; by similarity)
- Callithrix jacchus (White-tufted-ear marmoset) (Simia Jacchus): CYP1A2, Cytochrome P450 1A2 (O77810; physiological direction left-to-right; by similarity)
- Canis lupus familiaris (Dog) (Canis familiaris): CYP1A1, Cytochrome P450 1A1 (P56590; physiological direction left-to-right; by similarity); CYP1A2, Cytochrome P450 1A2 (P56592; physiological direction left-to-right; by similarity)
- Cavia porcellus (Guinea pig): CYP1A1, Cytochrome P450 1A1 (Q06367; physiological direction left-to-right; by similarity); CYP1A2, Cytochrome P450 1A2 (Q64391; physiological direction left-to-right; by similarity)
- Felis catus (Cat) (Felis silvestris catus): CYP1A2, Cytochrome P450 1A2 (Q5KQT6; physiological direction left-to-right; by similarity); CYP1A1, Cytochrome P450 1A1 (Q5KQT7; physiological direction left-to-right; by similarity)
- Macaca fascicularis (Crab-eating macaque) (Cynomolgus monkey): CYP1A2, Cytochrome P450 1A2 (O77809; physiological direction left-to-right; by similarity); CYP1A1, Cytochrome P450 1A1 (P33616; physiological direction left-to-right; by similarity)
- Macaca fuscata fuscata (Japanese macaque): CYP1A2, Cytochrome P450 1A2 (Q4H4C3; physiological direction left-to-right; by similarity)
- Macaca mulatta (Rhesus macaque): CYP1A1, Cytochrome P450 1A1 (Q6GUR1; physiological direction left-to-right; by similarity)
- Mesocricetus auratus (Golden hamster): CYP1A2, Cytochrome P450 1A2 (P24453; physiological direction left-to-right; by similarity); CYP1A1, Cytochrome P450 1A1 (Q00557; physiological direction left-to-right; by similarity)
- Mus musculus (Mouse): Cyp1a1, Cytochrome P450 1A1 (P00184; physiological direction left-to-right; by similarity); Cyp1a2, Cytochrome P450 1A2 (P00186; physiological direction left-to-right; by similarity); Cyp1b1, Cytochrome P450 1B1 (Q64429; physiological direction left-to-right; by similarity); Cyp2s1, Cytochrome P450 2S1 (Q9DBX6; physiological direction left-to-right; by similarity); Aloxe3, Hydroperoxide isomerase ALOXE3 (Q9WV07; physiological direction left-to-right; by similarity)
- Oryctolagus cuniculus (Rabbit): CYP1A2, Cytochrome P450 1A2 (P00187; physiological direction left-to-right; by similarity); CYP1A1, Cytochrome P450 1A1 (P05176; physiological direction left-to-right; by similarity)
- Ovis aries (Sheep): CYP1A1, Cytochrome P450 1A1 (P56591; physiological direction left-to-right; by similarity)
- Pongo abelii (Sumatran orangutan) (Pongo pygmaeus abelii): CYP1A2, Cytochrome P450 1A2 (Q5RBQ1; physiological direction left-to-right; by similarity)
- Rattus norvegicus (Rat): Aloxe3, Hydroperoxide isomerase ALOXE3 (D3ZKX9; physiological direction left-to-right; by similarity); Cyp1a1, Cytochrome P450 1A1 (P00185; physiological direction left-to-right; by similarity); Cyp1a2, Cytochrome P450 1A2 (P04799; physiological direction left-to-right; by similarity); Cyp1b1, Cytochrome P450 1B1 (Q64678; physiological direction left-to-right; by similarity)

Literature: PMID:21068195, PMID:20923767

These participants make up RHEA:48716: (13S)-hydroperoxy-(9Z,11E)-octadecadienoate = 13-oxo-(9Z,11E)-octadecadienoate + H2O
